Mbnl2 (MGI:MGI:2145597)
GO-CAM causal activity model. Organism: Mus musculus.

Annotated activities:
- Mbnl2 acts causally upstream of or within regulation of alternative mRNA splicing, via spliceosome [PMID 19720736]